hsa-miR-100-3p
Homo sapiens, miRTarBase

Content: experimentally tested microRNA to target interactions; genes are those of the organism named

Repressed targets with strong evidence (4):
- BMPR2 (bone morphogenetic protein receptor type 2): HITS-CLIP, luciferasereporterassay, westernblotting (site AACAUAUUGCAGCAAGCUUA); PMID 31889906
- CXCL8 (C-X-C motif chemokine ligand 8): Luciferase reporter assay; PMID 27542871
- PIK3R1 (phosphoinositide-3-kinase regulatory subunit 1): Luciferase reporter assay, Western blotting, qRT-PCR; PMID 33221758
- HOXA1 (homeobox A1): Luciferase reporter assay, Western blotting, RNA-seq, qRT-PCR; PMID 32021301

Weak evidence from HITS-CLIP, PMID 19536157 (5):
CCDC18, CXCL3, IL1RAPL1, NGRN, VLDLR

Weak evidence from HITS-CLIP, PMID 23313552 (2):
DHCR24, ZBTB25

Weak evidence from HITS-CLIP, PMID 23824327 (6):
AREL1, HIVEP3, LEAP2, PLCXD3, RAP2A, TAFAZZIN

Weak evidence from HITS-CLIP, PMID 28735896 (1):
CNRIP1

Weak evidence from PAR-CLIP, PMID 20371350 (3):
ZNF616 FOXO3 SON

Weak evidence from PAR-CLIP, PMID 21572407 (10):
CBFB PURG LNPK DNAJA2 GTF2E2 TRIM4 MED19 ZFP36L1 CNN3 LRIG3

Weak evidence from PAR-CLIP, PMID 22012620 (2):
LEPROTL1, PPP1CB

Weak evidence from PAR-CLIP, PMID 22100165 (63):
- THYN1 (thymocyte nuclear protein 1)
- CKS1B (CDC28 protein kinase regulatory subunit 1B)
- GABRB1 (gamma-aminobutyric acid type A receptor subunit beta1)
- NPY4R (neuropeptide Y receptor Y4)
- NUP205 (nucleoporin 205)
- BCL2L13 (BCL2 like 13)
- CNIH4 (cornichon family member 4)
- SYT9 (synaptotagmin 9)
- RRP8 (ribosomal RNA processing 8)
- PRAMEF8 (PRAME family member 8)
- ZNF701 (zinc finger protein 701)
- TENM4 (teneurin transmembrane protein 4)
- ZFP3 (ZFP3 zinc finger protein)
- DUSP4 (dual specificity phosphatase 4)
- STX16 (syntaxin 16)
- CMSS1 (cms1 ribosomal small subunit homolog)
- OSMR (oncostatin M receptor)
- HDIP1 (HDAC and MIER1 interacting protein 1)
- CNBP (CCHC-type zinc finger nucleic acid binding protein)
- KATNAL1 (katanin catalytic subunit A1 like 1)
- NUDT3 (nudix hydrolase 3)
- SRSF11 (serine and arginine rich splicing factor 11)
- NECTIN3 (nectin cell adhesion molecule 3)
- ZNF525 (zinc finger protein 525)
- TIMM8B (translocase of inner mitochondrial membrane 8 homolog B)
- SLFN5 (schlafen family member 5)
- TASP1 (taspase 1)
- FAM161B (FAM161 centrosomal protein B)
- STOM (stomatin)
- MRPL3 (mitochondrial ribosomal protein L3)
- PHKB (phosphorylase kinase regulatory subunit beta)
- POU2F1 (POU class 2 homeobox 1)
- SEMA5A (semaphorin 5A)
- ZHX3 (zinc fingers and homeoboxes 3)
- LRRC57 (leucine rich repeat containing 57)
- SRSF7 (serine and arginine rich splicing factor 7)
- CREBRF (CREB3 regulatory factor)
- CEPT1 (choline/ethanolamine phosphotransferase 1)
- PAX8 (paired box 8)
- SOX3 (SRY-box transcription factor 3)
- NAPEPLD (N-acyl phosphatidylethanolamine phospholipase D)
- CDCP1 (CUB domain containing protein 1)
- ACTBL2 (actin beta like 2)
- TRIM13 (tripartite motif containing 13)
- TMC7 (transmembrane channel like 7)
- POFUT2 (protein O-fucosyltransferase 2)
- PRAMEF7 (PRAME family member 7)
- ZNF264 (zinc finger protein 264)
- EIF2A (eukaryotic translation initiation factor 2A)
- PACSIN1 (protein kinase C and casein kinase substrate in neurons 1)
- EMX1 (empty spiracles homeobox 1)
- AGO1 (argonaute RISC component 1)
- ZNHIT3 (zinc finger HIT-type containing 3)
- LYSET (lysosomal enzyme trafficking factor)
- TPT1 (tumor protein, translationally-controlled 1)
- ASPA (aspartoacylase)
- ABCB5 (ATP binding cassette subfamily B member 5)
- ERP44 (endoplasmic reticulum protein 44)
- STRIP2 (striatin interacting protein 2)
- GREM1 (gremlin 1, DAN family BMP antagonist)
- ENTPD7 (ectonucleoside triphosphate diphosphohydrolase 7)
- CASTOR2 (cytosolic arginine sensor for mTORC1 subunit 2)
- ARFGEF3 (ARFGEF family member 3)

Weak evidence from PAR-CLIP, PMID 22291592 (5):
PPTC7, ZNF576, SLC25A12, OXGR1, PGM2L1

Weak evidence from PAR-CLIP, PMID 23446348 (3):
H3C12, HNRNPUL1, PKNOX1

Weak evidence from PAR-CLIP, PMID 23592263 (2):
- E2F3 (E2F transcription factor 3)
- SGK1 (serum/glucocorticoid regulated kinase 1)

Weak evidence from PAR-CLIP, PMID 24398324 (2):
- XPO4 (exportin 4)
- SYPL1 (synaptophysin like 1)

Weak evidence from PAR-CLIP, PMID 26701625 (2):
- CAPNS1 (calpain small subunit 1)
- BLCAP (BLCAP apoptosis inducing factor)

Weak evidence from PAR-CLIP, PMID 27292025 (2):
- GNG5 (G protein subunit gamma 5)
- PRR13 (proline rich 13)
